Pathway figure: Synthesis of Diversified Pyrazolo[3,4-b]pyridine Frameworks from 5-Aminopyrazoles and Alkynyl Aldehydes via Switchable C≡C Bond Activation Approaches
Paper: PMC9571537
